Automatic matches of the figure's words to Homo sapiens gene names (unchecked): TEAD1, SP1, KIF18A

Caption: Molecular mechanism of combined treatment-induced growth inhibition in MPNST cells. Combination of cordycepin and FT895 reduces protein levels of TEAD1 and TAZ, which may further downregulate the transcription of α-tubulin, KIF18A, p53, Sp1 and even TEAD1 itself. Suppression of p53 and Sp1 causes apoptosis, and reduction of α-tubulin and KIF18A leads to abnormal number of chromosomes (aneuploidy). Self-regulation of TEAD1 can further reduce the expression of α-tubulin, KIF18A, p53 and Sp1.
Paper: A novel HDAC11 inhibitor potentiates the tumoricidal effects of cordycepin against malignant peripheral nerve sheath tumor through the Hippo signaling pathway. Po-Yuan Huang, et al. Am J Cancer Res. 2022;12(2):873-892. PMC8899988, F12
Pathway figure: Novel HDAC11 inhibitor potentiates the tumoricidal effects of cordycepin against malignant peripheral nerve sheath tumor through the Hippo signaling pathway
